# FKH1 regulon (part 1 of 2)

Organism: Saccharomyces cerevisiae S288c
Source: YEASTRACT+
Targets: 2759 genes: 2671 with DNA binding evidence, 203 with expression evidence, 115 with both
Sign: positive means that the factor raises the gene's expression

ChIP (direct evidence; Madhani 1999, PMID 10535956). Strain S288c. Condition: Exponential phase cells cultivated in YPD growth medium. Genes bound (2):
CTS1, CLB2

ChIP (direct evidence; Koranda 2000, PMID 10894549). Strain S288c. Genes bound (1):
SWI5

Chip-on-chip (direct evidence; Simon 2001, PMID 11572776). Strain S288c. Condition: YPD medium; mid-log phase. Genes bound (19):
YBR138C, AMN1, BEM2, BUD9, TEL2, BUD4, ACE2, CLB4, EXG1, BUD8, TEM1, PDS5, CTF18, CLN1, HOS3, ARP7, CLB2, YBR071W, PRY3

Chip-on-chip (direct evidence; Simon 2001, PMID 11572776). Strain S288c. Genes bound (5):
DSE2, CTS1, TSL1, SUR7, SFG1

ChIP (direct evidence; Voth 2007, PMID 17898805). Strain S288c. Genes bound (2):
CTS1, CLB2

Northern blot - wt vs mutant promoter sequence (direct evidence; Pondugula 2009, PMID 19596791). Strain S288c. Condition: YPD medium; mid-log phase. Genes positively regulated (1):
PHO5

ChIP (direct evidence; Pondugula 2009, PMID 19596791). Strain S288c. Condition: YPD medium; mid-log phase. Genes bound (1):
CLB2

ChIP-seq (direct evidence; Knott 2012, PMID 22265405). Strain S288c. Condition: G1-phase arrested cells. Genes negatively regulated (27):
VAC17, CYK3, TRP1, PST1, SWI5, RAD51, DSE1, CLB1, CIS3, SAG1, PIR1, RAX2, ARP6, NCW2, SRC1, GAS3, NIS1, YNL058C, NRM1, SGO1, NDD1, AIM44, FRK1, CLB2, ALK2,
CHS2, SRS2

ChIP (direct evidence; Yan 2015, PMID 26082499). Strain S288c. Genes bound (2):
PFK26, MOB1

RT-PCR - wt vs mutant promoter sequence (direct evidence; Malo 2016, PMID 27099939). Strain S288c. Condition: Glucose. Genes positively regulated (1):
SNF1

ChIP (direct evidence; Malo 2016, PMID 27099939). Strain S288c. Condition: Asynchronous growth, in a DELTAfkh2 strain. Genes bound (2):
FKH2, CLB2

ChIP (direct evidence; Shi 2016, PMID 27555611). Strain S288c. Condition: Synchronous growth. Genes bound (2):
SWI5, CLB2

ChIP (direct evidence; Ghavidel 2018, PMID 29519938). Strain BY4741. Condition: YPD medium; early-log phase. Genes bound (2):
VMA7, VMA6

ChIP-exo (direct evidence; Mondeel 2019, PMID 31299083). Strain BY4741. Condition: SC medium 30.C overnight. Genes bound (29):
YBR138C, ATG42, ERS1, SUB2, DIN7, DSE1, YPI1, RPN11, ESP1, TEL2, JSN1, BUD4, DYN1, RHO4, BDF1, SPC24, SSO2, ADD37, VTI1, CIK1, TDA7, ALG5, NEW1, KIP2, MKK2,
HOS3, FHL1, CDS1, EGO2

GST pull-down assays (direct evidence; Aref 2021, PMID 33635403). Strain C13-ABY.S86. Condition: in vitro. Genes bound (2):
TUP1, SIN3

ChIP (direct evidence; Aref 2021, PMID 33635403). Strain C13-ABY.S86. Condition: Non-synchronized wild-type cells. Genes bound (2):
SWI5, CLB2

ChIP (direct evidence; PMID 37423303). Strain W303. Condition: sincronized G2/M phase cells (cell cycle). Genes bound (1):
CLB2

Chip-on-chip (direct evidence; Lee 2002, PMID 12399584). Strain S288c. Condition: YPD medium; mid-log phase. Genes bound (126):
SIF2, YMC2, CMD1, ALG1, YBR138C, ATG42, ICS2, YSY6, EXO5, APM3, VBA3, CHA1, VAC17, KAR4, PBN1, ERS1, MSH3, CDC39, NDE2, SUB2, ERP3, YRB1, RCR2, VPS54, TVP23,
AFR1, PDS1, CSN9, NVJ3, DIN7, DPP1, UTP4, YCG1, DXO1, LSM6, RPL37B, NPP2, EDC3, THO1, YPI1, RPN11, YFR018C, DUG1, RET2, SPC105, NUP145, BRP1, KSS1, PRP31, DBF2,
ESP1, TEL2, MSM1, YHK8, SAM35, IPI1, RTC3, YNG2, ORC6, CHS7, DSE2, RGD3, BNR1, AIM20, OPT1, GSM1, GSH1, JSN1, BUD4, IME1, EAP1, NNK1, APE2, DYN1, RHO4,
GLG1, TIF1, HSP104, LMO1, HOG1, PNP1, CLB4, LUG1, BUD8, RPL31B, MDM1, CUE4, TSL1, CTF18, SEC14, YMR085W, SEG1, SPC24, SSO2, ADD37, SCJ1, GAS3, SAP30, RRG9, LEU4,
AVT4, YNL092W, AAD15, PTH4, SIL1, GAS5, YOL024W, IFM1, TIM18, ALG5, FRK1, MKK2, UME1, IDI1, SVL3, CMR3, ARP7, YPR195C, YAR070C, YBL083C, ALG3, YBL081W, PTH2, CDS1, RKM3,
ALG14

Chip-on-chip (direct evidence; Harbison 2004, PMID 15343339). Strain S288c. Condition: YPD medium; mid-log phase. Genes bound (141):
YMC2, CMD1, ALG1, YBR138C, ATG42, EXO5, CHA1, VAC17, ERS1, MSH3, CDC39, SUB2, ERP3, CDC7, RCR2, VPS54, AFR1, TMN2, TRS85, DIN7, UTP4, YCG1, YHP1, PPN1, NPP2,
EDC3, YPT31, FIR1, RNR1, GLO3, YCK3, DSE1, RSP5, YPT1, TUB2, YPI1, RPN11, YFR018C, FAB1, PES4, RET2, RPN12, MNT2, ADH4, CDC20, NUP145, SCW11, BUD9, YGR050C, DBF2,
ESP1, TEL2, MSM1, BUB1, HUA1, YTA7, STE12, HXT1, YHR095W, TOM71, ORC6, SET1, DSE2, GND1, AIM46, RPN10, AIM20, RCI37, SEC28, BAR1, RPS22A, RPL39, JSN1, BUD4, APE2,
YKL097C, CWP2, YKL069W, DYN1, RHO4, TIF1, ACE2, PNP1, CLB4, EXG1, BUD8, BDF1, YLR400W, RPL31B, GAG1, CUE4, TSL1, PDS5, CTF18, SEC14, SEG1, SPC24, FDO1, SSO2, ADD37,
VTI1, CIK1, GAS3, TDA7, YNL174W, MFA2, YPT53, NST1, TRM112, PTH4, SKM1, SIL1, GAS5, IFM1, RPL20B, SFG1, SNX3, HAP5, ALG5, NEW1, KIP2, FRK1, MKK2, UME1, IDI1,
HOS3, SVL3, GLN1, OPY2, FHL1, CLB2, YPR195C, YBL083C, ALG3, YBL081W, PTH2, PTC3, CDS1, RKM3, SLM4, ECM33

Chip-on-chip (direct evidence; Workman 2006, PMID 16709784). Strain S288c. Genes bound (55):
YMC2, YBR138C, ATG42, EXO5, APM3, SNF5, ERS1, PDS1, MRX14, CSN9, NVJ3, DIN7, UTP4, YCG1, TRS120, YHP1, PPN1, RNR1, DSE1, RSP5, ZRT1, CDC20, FMP48, ESP1, TEL2,
DSE2, AIM20, PXP2, NNF1, DYN1, RHO4, TIF1, ACE2, BDF1, SSO2, ADD37, VTI1, CIK1, NST1, SPS4, SFG1, ALG5, NEW1, OPY2, OPT2, YPR196W, BRN1, ALG3, YBL081W, CDS1,
RKM3, REG2, EGO2, YGL007C-A, YGL006W-A

ChIP-seq (direct evidence; Knott 2012, PMID 22265405). Strain S288c. Condition: YPD medium; mid-log phase. Genes negatively regulated (208):
TEF2, RPB5, RPS6B, RPS9B, RPL21A, ELO2, CSM1, SSB1, NHP2, RPL35A, RPL41A, FAP7, RPL35B, RPP1B, RPS16B, RPL13A, RPP1A, RPL31A, RPS29B, LHP1, RPL4B, RPS11A, YDR042C, RPS13, RRP8,
RRP1, ACL4, TRM82, RPP2B, NKP1, ATO3, EFT2, RPL12B, ECM11, RPS17B, UTP6, RPS18A, RPL27B, TRS31, RPL37B, RPL12A, SNU13, RPS24A, RPS8B, RPL23B, NSA2, RPS26B, ZRT1, RPS26A, RPL9A,
RPL1B, RPS2, RPL28, YGK1, MMS2, DBP3, RPL7A, RPL24A, RPL30, CGR1, RPS25A, POP6, RPL26B, RPL11B, RPS23A, RPL24B, NSR1, RPS0A, RPL8A, RPS20, RPL14B, RPL27A, RPS27B, GAR1, FUR1,
RPL42B, LIN1, UTP9, RPS4B, RPL40A, RPL16A, RPS24B, RPL34B, RPL2B, RPS14B, RPS22A, RPL39, RPL17B, DAS1, RPA34, RPS21B, ALB1, PAM16, RPS5, RPS4A, RPL17A, EBP2, RPS27A, MRT4, RPL14A,
RPS21A, RPL40B, RPL8B, CMS1, RLP24, RPL15A, RPL22A, BMT6, RFU1, BUD20, RPL10, STM1, RPS31, UPS2, RPL37A, NOP56, RSA3, RPS28B, NEJ1, DBP9, RPL38, RPS25B, RPP0, RPL26A, RPS22B,
ELO3, RPS29A, DUS4, RPL31B, PUN1, RPS1A, RPL6B, FPR4, RPL6A, RPS1B, RPS18B, RPS17A, SPC24, RPL13B, RPS16A, RPL36A, GUA1, RPS10B, RPL20A, TIF11, HAS1, RPS19B, SUI1, SSU72, SSB2,
RPS3, RPL42A, AAH1, DBP2, RPS7B, RPL16B, RPL9B, RLP7, NOG2, ESF2, RPL25, RPS19A, RPL18A, ZEO1, BRX1, RPS15, RPP2A, YNG1, ARF3, RKI1, RPS7A, YOR097C, RPS28A, RPS30B, FYV12,
NOC2, RPL33B, DFR1, CAF20, RPS10A, NOP58, RPL20B, RPA43, YOR342C, RAD17, RPS12, RPL1A, NIP7, RPL7B, POC4, RPL33A, RPL5, RPS6A, RPS9A, RPL21B, RPL43A, TEF1, SNT309, RPL11A, RPS23B,
RPL32, RPL23A, RPS8A, YBL029W, YBL028C, RPL19B, RPL4A, RPS11B

ChIP-seq (direct evidence; Knott 2012, PMID 22265405). Strain S288c. Condition: YPD medium; mid-log phase. Genes positively regulated (178):
TPS1, ATG42, RTC2, ARA1, MET8, SDS24, SUL1, YCL042W, GLK1, GID7, HIS4, CIT2, TVS1, GIT1, GUD1, RTN2, GGC1, HNT1, YDL124W, SNA4, TMA17, IDP1, RTK1, GPD1, MRH1,
TPS2, HSP42, HSP78, MTH1, PHO8, EMI1, EMI2, YEL073C, DLD3, PRB1, GLC3, PHM8, PIC2, GPP2, RGI1, MET6, GCG1, TMT1, AAD16, AAD6, HSP12, GSY1, IGD1, HIS2, MET10,
HXK1, STR3, MND1, GTS1, SCS3, ARO5, PYC1, PNC1, SCW11, ECT1, STF2, UGA1, CTT1, GTO1, RTS3, ADE3, TRX2, COQ6, MUP3, WSC4, OPI1, SOD2, ARG4, RTC3, GRE3,
DSE2, YAP1801, PTH1, NIT1, OM45, SER33, YIR016W, MET28, LYS1, HYR1, GTT1, YJL213W, CPS1, ROQ1, GSH1, MET3, MDE1, BNA1, OPI3, SOD1, MET5, BAT2, SRY1, MCR1, APE1,
UGP1, MET14, GTT2, UBI4, HSP104, SHM2, SUL2, YLR108C, AHP1, GID11, YLR177W, TFS1, GSY2, DCS1, TMA10, ATG33, MSC1, NDI1, ATR1, TSL1, CYB2, ARG7, SNZ1, PGM2, ADE17,
GID8, DDR48, PAI3, YMR181C, GCV2, ICY1, GAD1, GTO3, MLO1, YMR262W, PRC1, YMR315W, MET2, GOR1, ZWF1, YGP1, YNL134C, NCE103, PBI2, BSC5, MDH2, MCH4, SHR5, MET22, RRT8,
GCY1, ADE2, DCS2, WTM1, TPO4, RDL1, PYK2, PUT4, PHR1, YPL247C, PEP4, LEE1, CIP1, LSP1, GPH1, MET16, GDB1, OPT2, SSA1, RIB1, ZTA1, RFS1, YBR053C, HSP26, BNA3,
TDH1, UBX6, IMP21

ChIP-seq (direct evidence; Knott 2012, PMID 22265405). Strain S288c. Condition: G1-phase arrested cells. Genes positively regulated (54):
ADH5, RIB5, LEU2, GRX3, ARO10, HPT1, SAM2, SIT1, URA3, HIS1, VTC1, FTR1, YER187W, SEC4, SDT1, COG1, PRM8, ECL1, ENO1, AIM17, PCL5, SPL2, PHO12, FKH1, HIS5,
GPP1, VTC4, MHO1, SFK1, PTR2, SMF3, HMX1, MET17, PHO84, ERG6, FET3, ADE12, YNL208W, BOP3, HOL1, GPD2, MDM32, MCH5, ATG41, PRM3, CUP9, ISU1, SSU1, VTC3, GLN1,
ERV2, ROX1, TIP1, LYS20

Chip-on-chip (direct evidence; Ostrow 2014, PMID 24504085). Strain S288c. Condition: Unspecified medium, 23.C, synchronized with alpha-factor, hydroxyurea or nocodazole. Genes bound (2241):
FLO9, NHP6B, YBR090C, TIM12, PHO3, PHO5, PBY1, MMS4, YBR103C-A, YMC2, VID24, SND3, IML3, AIM3, CMD1, ALG1, CYC8, TKL2, TEF2, MUD1, CBP6, GRS1, TFC1, YBR124W, TPS1,
VMA2, HSL7, YBR134W, CKS1, MEC1, YBR137W, YBR138C, ATG42, RPB5, ICS2, AMN1, TOS1, YSY6, EXO5, TYR1, YBR184W, PGI1, YBR197C, DUR12, YBR209W, YBP1, ATG12, PYC2, OM14, SWC5,
PBP2, DAD3, AAG1, ALG7, GPX2, DUT1, SRB6, TRS20, MTC4, PPS1, YBR277C, DPB3, PAF1, DUG2, MRPL27, SSH1, YBR284W, APM3, SNF5, BSD2, YCL076W, FYV5, MIC10, PRD1, PEX34,
KAR4, SPB1, PDI1, YCL041C, YCL042W, GLK1, GRX1, LSB5, RRP7, HIS4, FUS1, HBN1, AGP1, YCL021W-A, DCC1, BUD3, GBP2, SGF29, STP22, CWH36, LDB16, YCL002C, RER1, YCL001W-A, CDC10,
MRPL32, YCP4, CIT2, YCR006C, DFP3, SAT4, ADP1, PGK1, YCR013C, CTO1, SLM5, PMP1, YCR025C, RHB1, ELO2, PHO87, BUD5, YCR038W-A, MATALPHA2, MATALPHA1, YCR041W, TAF2, YCR043C, YCR064C, BUD31,
HCM1, CPR4, IMG2, SSK22, SOL2, ERS1, FUB1, PAT1, PTC6, TUP1, YCR085W, CSM1, YCR087W, YCR087C-A, ABP1, MSH3, CDC39, CDC50, HMRA2, HMRA1, YCR097W-A, ADH7, YDL240C-A, LRG1, OST4,
BRE4, PTP1, WHI4, GDH2, UGA4, CWC2, NHP2, GLE1, ACK1, MRPL11, TRM8, YDL199C, GGC1, ASF2, YDL196W, SEC31, ARF1, RBS1, RPL41A, AIR2, ARF2, RPL35B, CDC53, VCX1, UBP1,
RRP42, TMA17, DUN1, BUG1, SUB2, YET3, YDL071C, BDF2, CBS1, SYO1, RPS29B, TSR1, MCH1, PBP4, KNH1, STP4, SIT4, MRP10, PRP11, BSC1, MPS1, YDL026W, YDL023C, GPD1, GPM2,
ERP3, CDC7, TSC13, SLX5, MCD1, RCR2, YDR008C, GAL3, ATG31, SES1, VPS54, RAD28, MIX14, MRH1, YDR034C-A, CPP3, ARO3, KRS1, YDR042C, BAP3, HEM12, VMS1, TPI1, CDC34, YDR061W,
SED1, TVP23, AFR1, SSS1, SLU7, VTC5, RLI1, UBC13, BMH2, TVP15, TMN2, TRS85, PDS1, YDR114C, MRX14, VBA4, FIN1, MRX16, YDR133C, PEX7, SWI5, EKI1, ENT5, YDR154C, CPR1,
RPA14, YDR157W, HOM2, SAC3, STB3, SUP35, SDH4, CSN9, NVJ3, SND1, YDR187C, CCT6, VPS64, SPC19, UME6, MSS4, YDR209C, CPP2, AHA1, RAD9, MFB1, GTB1, YDR222W, HTB1, HTA1,
ADK1, SIR4, RTN1, LYS4, AMD2, VHS1, MET32, CHL4, HSP78, YAP6, SWM1, YDR262W, DIN7, DON1, PMP3, YDR278C, PHM6, DPP1, ZIP1, SSD1, MHR1, SUR2, PFU1, PMT7, SRB7,
GIC2, SSF2, PIB1, UTP4, YCG1, PEX3, UBX5, MSN5, MRX8, YDR341C, HXT7, HXT6, YDR344C, HXT3, YPS7, TRP4, YDR355C, SPC110, TFC6, ESC2, SEM1, CDC40, MOR1, KEI1, YPR1,
DXO1, CTS2, ATP17, LSM6, RGA2, YRA1, COI1, CIN10, RVS167, UBA2, SXM1, YDR396W, HPT1, URH1, DIT2, DIT1, TRS120, ADE8, SIZ1, STE14, YDR413C, YDR417C, RPL12B, RAD30, HKR1,
BNA7, TIF35, CYM1, NPL3, YDR433W, GPI17, RPS17B, ADA2, YHP1, PPN1, PFA5, TFB3, YDR467C, TLG1, SDC1, UGO1, RPL27B, TRS31, SNF1, VPS72, VPS60, RIB3, PAC11, SLD5, PKH1,
IZH1, RSM28, SEC20, LCD1, RPL37B, PLM2, SAM2, PSP1, GMC1, GRX2, AGE1, API2, SNA2, RBA50, HSP31, FIT1, YDR537C, PAD1, YEL073C, DLD3, AVT2, CAN1, NPR2, CIN8, POL5,
RPL12A, RML2, FRD1, GLY1, YEL045C, IES6, GTA1, UTR2, CYC7, UTR4, ANP1, UTR5, HYP2, MTC7, MCM3, ECM10, VMA3, URA3, TIM9, PMP2, GTT3, NPP2, EDC3, UBC8, GCN4,
YEL008W, MIT1, VAB2, GIM4, IRC22, MNN1, TMA20, YER010C, TIR1, PRE1, SRB4, GCD11, CHO1, YPT31, FIR1, ZRG8, YER034W, ERG28, SPO73, CAJ1, ISD11, TPA1, RSM18, JHD1, HOM3,
PIC2, HIS1, THO1, VHR2, ICL1, ARG56, RNR1, YOS1, PTP3, SER3, AIM10, SBH1, DOT6, AIM11, PUP3, RAD51, SSA4, RTT105, FLO8, SLX8, RPL23B, SHO1, AVT6, YER119C-A, SCS2,
YER121W, GLO3, YCK3, DSE1, RSP5, COM2, RPS26B, GLC7, YER135C, GDI1, YER137C, COX15, UBP5, FTR1, LSM5, SCC4, SPT15, BEM2, YER158C, BUR6, DNF1, TMT1, ECM32, BMH1, PDA1,
ISC10, YER188W, YPT1, TUB2, RIM15, YFL032W, HAC1, AGX1, STE2, FRS2, GAT1, GNA1, WWM1, CDC4, SMC1, MSH4, LOC1, YPI1, RPN11, YFR012W-A, CMK1, AIP5, IGD1, YFR018C, FAB1,
PES4, HIS2, CDC14, PTR3, SMC2, RPL2A, RRT5, RPL29, QCR6, PHO4, YFR035C, CDC26, RSC8, IRC5, OSW7, SAP155, DUG1, MRX20, PRE4, RET2, RPN12, YFR057W, MNT2, ADH4, ZRT1,
FZF1, HXK2, HFM1, RMR1, PDE1, BRR6, DOC1, CSE1, HAP2, SAP4, SHE10, OST5, MTC3, VRG4, COG1, EDC1, MDM34, YGL217C, KIP3, YGL214W, MIG2, CHC1, POX1, GCN1, HOS2,
YGL193C, IME4, YGL188C, COX4, XRN1, NUP49, SPO74, SUA5, SUT1, YIP5, AIM14, ARO2, RPL9A, MRM2, RPL1B, PCL10, SOH1, MET13, MON1, RPS2, NAB2, GPG1, YGL118C, ARO5, CDC20,
VPS73, RPL28, YGL102C, YGK1, SEH1, USE1, TOS8, PAN2, SPC105, NUP145, MF(ALPHA)2, YGL088W, MMS2, MAD1, MPS2, YGL074C, HSF1, YGL072C, AFT1, SGF73, ALG2, SDS23, OLE1, ERV14, TIF4632,
RPT6, ALG13, RIM8, HEM2, MIG1, YGL034C, SCW11, ALK1, LEU1, PMA1, BRP1, PMC1, ERG26, SWC4, CUL3, PEX31, TFG2, PRP18, MTL1, TIM21, RPL26B, YGR039W, KSS1, BUD9, TFC4,
UFD1, YGR050C, YGR051C, FMP48, MUP1, RSC1, SPR3, ERG25, PEX8, PAC10, YGR079W, SLX9, TOM20, GCD2, UTP22, DRN1, ASK10, ESP1, TEL2, VOA1, YGR107W, CLB1, CLB6, YGR111W, NUP57,
MEP1, YGR122W, YGR130C, FHN1, LSB1, YGR137W, TPO2, YGR139W, CBF2, VPS62, SKN1, ECL1, YGR151C, GTO1, CYS4, RTS3, TIF4631, YGR164W, MRPS35, PEX35, MSM1, CBP4, RNR4, TIM13, UBR1,
TFG1, BUB1, CRH1, TDH3, XKS1, SKI6, TRX2, TOS2, PET54, AMA1, SMI1, BNS1, YHB1, PFK1, YAP1802, YGR242W, MPC3, MGA1, SAY1, HUA1, YTA7, SCW4, PXR1, YOR1, BGL2,
UPA1, ERV29, ZUO1, YHL041W, VMR1, SBP1, RPL8A, GOS1, ECM29, OCA5, WSC4, YHL026C, SNF6, RIM4, NPR3, APM2, MCO14, YHL017W, OTU2, YHL012W, RPL14B, OSH7, GPA1, TIM10, ERG11,
SOD2, RPS27B, RPN1, RRM3, ERC1, YHR033W, DOG2, INM1, FSH1, SMF2, CPR2, MED6, FYV4, VMA22, GIC1, PTC7, NAM8, RTC3, RPF1, YNG2, MSR1, HXT4, AHT1, HXT1, YHR095W,
HXT5, BIG1, KIC1, SBE22, DMA1, COX23, TOM71, ORC6, SET1, EPT1, YHR125W, ARP1, YCK1, CRP1, IMP3, MTC6, SPO12, RTT107, KEL1, TDA11, DNA2, SPC97, YHR173C, ENO2, CTR2,
RGD3, GND1, SSP1, PFS1, AIM46, RPN10, SMN1, SKN7, SET5, CRG1, IMD2, CSS1, POT1, BNR1, AIM20, SLN1, ATG32, PAN6, NDC80, TMA108, OM45, VHS2, FLX1, RPL16A, RRT14,
STH1, AYR1, SIM1, QDR1, RPI1, RHO3, SEC24, YIL108W, PFK26, MOB1, YIL102C, LYS12, SDS3, RCI37, SEC28, MAM33, RPS24B, RNR3, FIS1, EFM4, YIL059C, MMF1, PCL7, NEO1, EMC5,
YIL025C, ATG45, RPB3, PDR11, YIL012W, TIR3, BET1, CFD1, PAN1, EGH1, DSN1, YIR016W, MET28, YAP5, DAL7, YIR042C, YJL211C, CBP1, YJL202C, ECM25, ACO2, MBB1, PHO90, YJL193W, SOP4,
RPS14B, RPS22A, RPL39, BUD19, SWE1, MNN5, ATG36, GON7, MNN11, ATG27, RPL17B, ASG7, YJL169W, TPK1, JJJ2, PIR5, HSP150, CIS3, FAR1, YJL156W-A, SSY5, INO1, SNA3, YJL150W, DAS1,
RPA34, GLG2, RPS21B, YJL135W, LCB3, MRS3, URA2, PBS2, RPE1, YJL120W, YJL119C, YJL118W, PHO86, MDV1, YJL107C, SET4, GSM1, MEF2, YJL028W, YJL027C, RNR2, APS3, BBC1, MPS3, RPC17,
CCT8, YJL007C, CTK2, CYR1, TDH2, MET3, SPC1, CAL4, PEX39, GPI14, TMA22, YJR015W, ILV3, YJR018W, REC107, LSM8, YJR023C, BNA1, GEA1, CPR7, RAV1, PET191, VPS55, ANB1, CYC1,
RAD7, BFA1, YJR056C, MNN14, CDC11, MIR1, BNA2, TMH11, STE18, YJR087W, EMC2, BIR1, JSN1, BUD4, JJJ3, AIM25, RSM26, ECM27, CPA2, YMR1, PXP2, NNF1, YJR114W, JHD2, DMO1,
ATP2, IBA57, RPS5, ENT3, RSF2, YJR128W, NMD5, MET5, IML1, RPS4A, YJR146W, HMS2, JEN1, OXP1, TRP3, UBA1, MNN4, PEX1, YKT6, MIA40, HYM1, FAT3, MRPL38, YKL169C, MCD4,
YKL162C-A, RCN1, APE2, RPS27A, RSM22, SRP102, YKL153W, GPM1, DBR1, TGL1, MRPL31, CMC1, YKL136W, PGM1, YPK1, SRP21, DGR2, OAC1, APN1, RAD27, ABF1, KTI12, SLD2, GFA1, APE1,
YKL102C, HSL1, YKL097C, CWP2, CWP1, BUD2, YKL091C, RRP14, TEF4, VMA5, SMY1, YKL070W, YKL069W, NUP100, YKL063C, MSN4, NUP120, MDM35, YKL053W, ASK1, SFK1, SPC42, VPS24, AIM26, YKL036C,
UGP1, IXR1, YKL031W, YKL030W, MAE1, TFA1, URA6, SKA1, UFD4, MRT4, LAC1, CAP1, MET14, TOF2, FPT1, PRY2, IRS4, VPS51, SAP190, GMH1, SPO14, YKR032W, DAL80, CAF4, SPC34,
KAE1, GAP1, YKR040C, YKR041W, UTH1, YKR045C, DYN1, RHO4, TRM2, RPS21A, TIF1, UTP30, TFA2, DRE2, YKR075C, TRZ1, MTD1, NUP133, RPL40B, MLP1, ESL2, YLL054C, FRE6, COF1, LDB18,
RNP1, RPL8B, UBI4, PRP19, GRC3, ISA1, HIF1, SPA2, COX17, DRS1, LMO1, MMM1, SPO75, ORC3, DNM1, CMS1, SSK1, NSE1, LOT6, POM34, PSR2, SDO1, SED5, AAT2, ADE16,
RPL15A, SMF3, MLH2, NFG1, TRX1, PDC1, SHM2, REX2, FRS1, RPL22A, BUD28, BMT6, PER33, BOS1, SIC1, ARP6, SMC4, CSF1, GAA1, GEP5, SUL2, CHA4, ICT1, MIM2, ERG27,
YLR101C, CDC45, LCL2, YLR108C, AHP1, CCW12, YLR111W, YLR112W, HOG1, YLR125W, ACE2, USB1, CKI1, PDC5, DPH6, GID11, YLR149C-A, STM1, YLR152C, ACS2, RNH203, TFS1, YLR179C, SAM1, TOS4,
RPL37A, EMG1, ATG26, MMR1, NCW2, PBA1, YKE2, HMX1, ENT2, PNP1, CLB4, ECM22, YLR230W, EST1, TOP3, YLR235C, YLR236C, THI7, FAR10, CDD1, ERF2, YEF3, SSP120, SYM1, YLR252W,
CQD2, YLR257W, GSY2, RPS28B, SEC22, DCS1, YCS4, YLR278C, YLR279W, CTS1, YLR287C, RPS30A, MEC3, GUF1, SEC72, YLR302C, MET17, CDA2, TAD3, EST2, RPS25B, YLR334C, NUP2, FKS1, GAS2,
RPL26A, YLR345W, KAP95, DIC1, YLR349W, BUD8, TAL1, ILV5, VPS38, ELO3, VID22, YLR374C, STP3, PSY3, SEC61, CSR1, NAM2, SMC6, STE23, CCW14, COX8, AFG2, BDF1, YLR400W, INA1,
RPN13, TUS1, MAG2, ATG23, IMD3, ECM30, DIF1, CAR2, SEC39, RPS1A, YLR444C, GMC2, RPL6B, FPR4, HMG2, PDP3, TUB3, PHO84, NDI1, YML119W, NGL3, TAF8, DAT1, SEC65, MDM1,
YML101C-A, CUE4, TSL1, RPM2, YML090W, YML089C, UFO1, WAR1, RPL6A, TCB3, COG8, ITT1, ERV41, TEM1, RPS1B, NTE1, HUG1, SML1, CMP2, IMD4, SPC2, YML053C, SUR7, GAL80, VPS71,
YMD8, LFT1, CGI121, AMD1, YML034C-A, SRC1, RPS18B, YML6, RPS17A, UNG1, CVM2, MRPL39, GIS4, GLO1, YML003W, CDC5, MIX17, AIM34, MVP1, PLB2, ANY1, HXT2, CLU1, SEC59, YMR013W-A,
BUD22, ERG5, SOK2, SPO20, PEX9, CSI1, MIH1, MSN2, YET2, ARA2, ARG80, MCM1, FAR3, BUB2, KAR5, NAT4, MOT3, TVP18, ABF2, PDS5, CTF18, SEC14, YMR082C, SEG1, NPL6,
MTG1, YKU80, SPG4, ILV2, EUC1, MED11, FOL3, ASC1, SPC24, SHH3, ASI1, PKR1, SAS2, ECM16, RRB1, JLP2, REC114, GID8, YMR135W-A, GAT2, PSO2, CIN4, NDE1, AIM36, YMR158C-A,
INP2, SIP18, ECM5, SSO2, ADD37, RTP1, HSC82, YMR187C, MRPS17, GCV2, SGS1, SPG5, YMR193C-A, RPL36A, YMR194C-A, ICY1, YMR196W, VTI1, CIK1, CLN1, INP1, PFK2, YMR206W, DML1, GAS3,
TRS130, ESC1, FMP42, RPS10B, PEP5, RPL20A, HOR7, MLO1, SAP30, CUE1, RCE1, ABZ2, HAS1, YMR290W-A, TDA1, GSR1, LCB1, PRC1, DYN3, SCW10, FKS3, YMR306C-A, GAS1, UPA2, GLC8,
ELP6, YMR315W, FET4, RPD3, PEX6, MDJ2, EGT2, KRE1, VNX1, ABH1, ATP11, DAL82, RPS19B, RPL18B, TOS6, TRF5, PCL1, CAF40, YNL285W, MRPL10, WSC2, POP3, HCH1, RTC4, TEX1,

Systematic name: YIL131C
Product: forkhead family transcription factor FKH1
